Pathway figure: RKIP in the Regulation of EMT in the Tumor Microenvironment
Paper: The Role of RKIP in the Regulation of EMT in the Tumor Microenvironment. Hannah Cessna, et al. Cancers (Basel). 2022 Oct;14(19):4596. PMC9559516, F3
Possible Mus musculus genes, matched automatically to the figure's text: Notch1, Cdh2, ras

Caption: Crosstalk Between RKIP and N-cadherin. RKIP inhibits the MEK/ERK signaling pathway by interrupting the interaction between Raf and MEK, stopping the progression of the signal through the pathway. Snail is regulated downstream of the MEK/ERK pathway, upregulated through MEK/ERK signaling. Snail cannot promote N-cadherin production without MEK/ERK signaling, showing RKIP as an antagonist to N-cadherin expression. In addition, RKIP binds to Notch1, blocking the cleavage of NICD. NICD is then unable to locate to the nucleus to induce the transcription of N-cadherin.
